RHEA:70535: peptide-O-fucosyltransferase

Enzyme classification: EC 2.4.1.221, peptide-O-fucosyltransferase
Equation: L-seryl-[EGF-like domain protein] + GDP-beta-L-fucose = 3-O-(alpha-L-fucosyl)-L-seryl-[EGF-like domain protein] + GDP + H(+)
Left side:
- L-seryl-[EGF-like domain protein]: GENERIC:16010; reactive part L-serine residue (CHEBI:29999)
- GDP-beta-L-fucose [GDP-β-L-fucose(2−)]: CHEBI:57273; formula C16H23N5O15P2, charge -2; SMILES C[C@@H]1O[C@H](OP(=O)([O-])OP(=O)([O-])OC[C@H]2O[C@@H](n3cnc4c(=O)[nH]c(N)nc43)[C@H](O)[C@@H]2O)[C@@H](O)[C@H](O)[C@@H]1O
Right side:
- 3-O-(alpha-L-fucosyl)-L-seryl-[EGF-like domain protein]: GENERIC:17919; reactive part 3-O-(alpha-L-fucosyl)-L-seryl residue (CHEBI:189632)
- GDP [GDP(3−)]: CHEBI:58189; formula C10H12N5O11P2, charge -3; SMILES Nc1nc2c(ncn2[C@@H]2O[C@H](COP(=O)([O-])OP(=O)([O-])[O-])[C@@H](O)[C@H]2O)c(=O)[nH]1
- H(+) [hydron]: CHEBI:15378; formula H, charge 1; SMILES [H+]
Reaction SMILES (left to right): *N[C@@H](CO)C(*)=O.C[C@@H]1O[C@H](OP(=O)([O-])OP(=O)([O-])OC[C@H]2O[C@@H](N3/C=N\C4=C3N=C(N)NC4=O)[C@H](O)[C@@H]2O)[C@@H](O)[C@H](O)[C@@H]1O>>*N[C@@H](CO[C@@H]1O[C@@H](C)[C@@H](O)[C@@H](O)[C@@H]1O)C(*)=O.NC1=NC2=C(N=CN2[C@@H]2O[C@H](COP(=O)([O-])OP(=O)([O-])[O-])[C@@H](O)[C@H]2O)C(=O)N1.[H+]
Status: approved, chemically balanced.
Specific form of: L-seryl-[protein] + GDP-beta-L-fucose = 3-O-(alpha-L-fucosyl)-L-seryl-[protein] + GDP + H(+) (RHEA:63644)

Literature: PMID:9525914, PMID:11524432
